MNXR183759: taurochenodeoxycholate 6alpha-hydroxylase

Reaction: hyodeoxycholate + Flavin + H2O = Reduced flavin + O2 + lithocholate
Not balanced or not checked.
EC numbers: 1.14.14.57 (taurochenodeoxycholate 6alpha-hydroxylase)

The same reaction in each source database:
- ModelSEED rxn40945: O2 + Lithocholate + Reduced flavin = H2O + H+ + Hyodeoxycholate + Flavin
